Metabolomics profiles in acute-on-chronic liver failure: Unveiling pathogenesis and predicting progression
Metabolomics profiles in acute-on-chronic liver failure: Unveiling pathogenesis and predicting progression. Guofeng Liu, et al. Front Pharmacol. 2022;13:953297. PMC9437334, F1

The alterations of serum metabolites and key metabolic pathways in acute-on-chronic liver failure (ACLF). Glycogenolysis (liver), proteolysis (mainly muscles), lipolysis (adipose tissue), and bacterial translocation (gut) are induced in the context of ACLF, resulting in the release of glucose, amino acids, fatty acids and gut microbiota-associated metabolites. During PAMP-induced systemic inflammation, glucose is used for promptly producing ATP through glycolysis and enters the pentose phosphate pathway that is involved in nucleotide synthesis, while mitochondrial oxidative phosphorylation (OXPHOS) is suppressed; Mitochondrial β-oxidation of FAs is inhibited and blood level of fatty acylcarnitines is increased; Increased generation and accumulation of many blood amino acid metabolites are involved in various amino acid metabolism. AA, arachidonic acid; EPA, eicosapentaenoic acid; GSH, reduced glutathione; GSSG, oxidized glutathione; LOX, lipoxygenase; LT, leukotriene; LX, lipoxin; OXPHOS, oxidative phosphorylation; TCA, tricarboxylic acid.
